Proposed reaction pathway
Lewis Acid Activated Synthesis of Highly Substituted Cyclopentanes by the N-Heterocyclic Carbene Catalyzed Addition of Homoenolate Equivalents to Unsaturated Ketoesters. Daniel T. Cohen, et al. Angew Chem Int Ed Engl. ;50(7):1678-1682. PMC3275665, S2
